DIS3 (DIS3 mitotic control homolog (S. cerevisiae))
Signalling relations curated in SPIKE. Organism: Homo sapiens.

- Interacts with: PIAS2 (Y2H) [PMID 15231747]; EXOSC8 (Y2H) [PMID 15231747]; NTMT1 (Y2H) [PMID 15231747]; NME2 (Y2H) [PMID 17145710, 17353931]; EXOSC10 (Y2H) [PMID 15231747]